SLC50A1 (Homo sapiens): relations recorded in Comparative Toxicogenomics Database
Gene-to-gene relations here were derived automatically, often by joining two papers through a shared chemical. They need not mean that one gene acts on the other.

SLC50A1 has its expression controlled by PPARG [PMID 16197558].
SLC50A1 is affected by (+)-catechin [PMID 24763279]; (-)-epigallocatechin 3-gallate [PMID 22079256]; Arsenic Trioxide [PMID 27829220]; CH-223191 [PMID 28655636]; acrylamide [PMID 32763439]; atrazine [PMID 22378314]; bisphenol A [PMID 25181051, 29275510, 31601247]; cadmium atom [PMID 35301059]; ciglitazone [PMID 16197558]; cisplatin [PMID 27392435, 27594783]; copper(II) sulfate [PMID 19549813]; cyclosporin A [PMID 20106945, 27989131]; doxorubicin [PMID 29803840]; fulvestrant [PMID 31601247]; isotretinoin [PMID 20436886]; ochratoxin A [PMID 29098329]; perfluorononanoic acid [PMID 32588087]; potassium chromate [PMID 22079256]; thapsigargin [PMID 22378314]; tunicamycin [PMID 22378314, 29453283]; valproic acid [PMID 29154799].